MNXR154075: Excretion of 6-beta-OH-gliclazide into bile

Reaction: 6-beta-OH-gliclazide (MNXM118435) [side 1] + H(+) (MNXM1) [side 2] + ADP (MNXM40333) [side 2] + phosphate (MNXM9) [side 2] = 6-beta-OH-gliclazide (MNXM118435) [side 2] + ATP (MNXM3) [side 2] + H2O (WATER) [side 2]
Mass and charge balanced. Transport between compartments.
Compounds:
- 6-beta-OH-gliclazide (MNXM118435; biggM:6bhglz), C15H21N3O4S, charge 0, SMILES CC1=CC=C(S(=O)(=O)NC(=O)NN2CC3CCC(O)C3C2)C=C1
- H(+) (MNXM1; mnx:PROTON), H, charge 1, SMILES [H+]
- ADP (MNXM40333; chebi:456216), C10H12N5O10P2, charge -3, SMILES NC1=NC=NC2=C1N=CN2[C@@H]1O[C@H](COP(=O)([O-])OP(=O)([O-])[O-])[C@@H](O)[C@H]1O
- phosphate (MNXM9; chebi:43474), HO4P, charge -2, SMILES [H]OP(=O)([O-])[O-]
- ATP (MNXM3; chebi:30616), C10H12N5O13P3, charge -4, SMILES NC1=NC=NC2=C1N=CN2[C@@H]1O[C@H](COP(=O)([O-])OP(=O)([O-])OP(=O)([O-])[O-])[C@@H](O)[C@H]1O
- H2O (WATER; mnx:WATER), H2O, charge 0, SMILES [H]O[H]

The same reaction in each source database:
- BiGG 6BHGLZABCt (Excretion of 6-beta-OH-gliclazide into bile): ADP C10H12N5O10P2 [cytosol] + H+ [cytosol] + Phosphate [cytosol] + 6-beta-OH-gliclazide [extracellular] = ATP C10H12N5O13P3 [cytosol] + H2O H2O [cytosol] + 6-beta-OH-gliclazide [cytosol]
- VMH 6BHGLZABCt: Water [cytosol] + ATP [cytosol] + 6-beta-OH-gliclazide [cytosol] => h [cytosol] + ADP [cytosol] + hydrogenphosphate [cytosol] + 6-beta-OH-gliclazide [extracellular]
